UIMC1: pathway-derived functional interactions
Reactome functional interaction network. Organism: Homo sapiens.

UIMC1 acts on [catalysis, shared input] SUMO2, UBE2I.
UIMC1 is acted on by [catalysis, same complex, shared input] CHEK2.
UIMC1 is acted on by [catalysis] RNF4.
UIMC1 is functionally linked, without direction, to [same complex, shared input] ABRAXAS1, ATM, BABAM1, BABAM2, BARD1, BRCA1, BRCC3, H2AX, H3-4, H4C1, HERC2, KAT5, MDC1, MRE11, NBN, NSD2, PIAS4, RAD50, RNF168, RNF8, TP53BP1, UBE2N, UBE2V2.
UIMC1 is functionally linked, without direction, to [shared input] PAXIP1, RIF1, RPS27A, UBA52, UBB, UBC.